nothofagin
organism not stated, Comparative Toxicogenomics Database, MeSH C528728

Nothofagin results in decreased activity of protein:
- F10, F2 (PMID 25325928)

Interactions in context:
- nothofagin inhibits the reaction [HMGB1 protein results in increased expression of IL6] (PMID 26224030)
- nothofagin inhibits the reaction [HMGB1 protein results in increased expression of TNF] (PMID 26224030)
- nothofagin inhibits the reaction [HMGB1 protein results in increased phosphorylation of MAPK1 protein] (PMID 26224030)
- nothofagin inhibits the reaction [HMGB1 protein results in increased phosphorylation of MAPK3 protein] (PMID 26224030)
- nothofagin inhibits the reaction [Lipopolysaccharides results in increased secretion of HMGB1 protein] (PMID 26224030)

Effects on cell and tissue processes:
- nothofagin inhibits the reaction [Batroxobin results in increased blood coagulation, fibrin clot formation], in Plasma (PMID 25325928)
